MNXR167282: reaction in the MetaNetX namespace

Reaction: pentadecanoyl-CoA + 1-(9Z-octadecenoyl)-sn-glycero-3-phosphate = 1-(9Z)-octadecenoyl-2-pentadecanoyl-sn-glycero-3-phosphate + CoA
Mass and charge balanced.
Compounds:
- pentadecanoyl-CoA (MNXM1370960; chebi:74309), C36H60N7O17P3S, charge -4, SMILES CCCCCCCCCCCCCCC(=O)SCCNC(=O)CCNC(=O)[C@H](O)C(C)(C)COP(=O)([O-])OP(=O)([O-])OC[C@H]1O[C@@H](N2C=NC3=C2N=CN=C3N)[C@H](O)[C@@H]1OP(=O)([O-])[O-]
- 1-(9Z-octadecenoyl)-sn-glycero-3-phosphate (MNXM734215; chebi:74544), C21H39O7P, charge -2, SMILES CCCCCCCC/C=C\CCCCCCCC(=O)OC[C@@H](O)COP(=O)([O-])[O-]
- 1-(9Z)-octadecenoyl-2-pentadecanoyl-sn-glycero-3-phosphate (MNXM66660; chebi:74578), C36H67O8P, charge -2, SMILES CCCCCCCC/C=C\CCCCCCCC(=O)OC[C@H](COP(=O)([O-])[O-])OC(=O)CCCCCCCCCCCCCC
- CoA (MNXM727276; chebi:57287), C21H32N7O16P3S, charge -4, SMILES CC(C)(COP(=O)([O-])OP(=O)([O-])OC[C@H]1O[C@@H](N2C=NC3=C2N=CN=C3N)[C@H](O)[C@@H]1OP(=O)([O-])[O-])[C@@H](O)C(=O)NCCC(=O)NCCS

The same reaction in each source database:
- Rhea 37175: pentadecanoyl-CoA + 1-(9Z-octadecenoyl)-sn-glycero-3-phosphate = 1-(9Z)-octadecenoyl-2-pentadecanoyl-sn-glycero-3-phosphate + CoA
